Type: protein
Organism: Homo sapiens

Targets:
[this protein] up-regulates the activity of DNA_repair (phenotype) (indirect). PMID 9500552
[this protein] is a component of MLH1/[this protein] (complex). PMID 10542278

Regulator: PMS2
Identifier: P54278
Protein name: Mismatch repair endonuclease PMS2